DUMP biosynthesis in Granulibacter bethesdensis (strain ATCC BAA-1260 / CGDNIH1)

Class: Pyrimidine metabolism

Sub-pathway: dUMP from dCTP (dUTP route)
Step 1 of 2: dCTP deaminase, gene dcd (GbCGDNIH1_1038), UniProt Q0BTB7, EC 3.5.4.13
  dCTP + H2O + H(+) = dUTP + NH4(+) [RHEA:22680]
  Function: Catalyzes the deamination of dCTP to dUTP.
  Evidence for the pathway: by sequence model
